Automatic matches of the figure's words to Homo sapiens gene names (unchecked): NOG, CIT, MAL, CTRL

Caption: Timing Analysis and Its Results for the Citric Acid Cycle(A) Timing analysis. To determine the timing of the metabolic change upon H2O2 exposure, multivariate adaptive regression splines were fit to each temporal trace (log2[x vs 0 min H2O2]) of each metabolite.(B) Timing analysis results for the citric acid cycle. Timing analysis results for all organisms and conditions considered, for the intermediates of the citric acid cycle. The half-time to local maximum t1/2 was not determined (1) for spline fits with R2 < 0.2 and (2) if no significant maxima could be identified (i.e., peak prominence of Δlog2(FC) < 0.2). Furthermore, following local maxima with less than 50% change of log2(FC) were removed.
Paper: Reserve Flux Capacity in the Pentose Phosphate Pathway by NADPH Binding Is Conserved across Kingdoms. Dimitris Christodoulou, et al. iScience. 2019 Sep 27;19:1133-1144. PMC6831883, Figure 3
Pathway figure: Timing Analysis and Its Results for the Citric Acid Cycle(A) Timing analysis
